Data on one enzyme class from the literature (BRENDA)
Reaction: Cleavage of -Lys-Lys-/- and -Lys-Arg-/- bonds.

Substrates and products:
- Ac-Asp-Glu-Val-Asp-4-methylcoumaryl-7-amide + H2O -> Ac-Asp-Glu-Val-Asp + 7-amino-4-methylcoumarin (product: release of 0.4 nM product per min); Aeromonas sobria [Nitta 2007]
- Boc-Arg-Val-Arg-Arg-4-methylcoumaryl-7-amide + H2O -> Boc-Arg-Val-Arg-Arg + 7-amino-4-methylcoumarin; Aeromonas sobria [Kobayashi 2006]
- Boc-Asp(OBzl)-Pro-Arg-4-methylcoumaryl-7-amide + H2O -> Boc-Asp(OBzl)-Pro-Arg + 7-amino-4-methylcoumarin (product: release of 2.0 nM product per min); Aeromonas sobria [Nitta 2007]
- Boc-Glu(OBzl)-Ala-Arg-4-methylcoumaryl-7-amide + H2O -> Boc-Glu(OBzl)-Ala-Arg + 7-amino-4-methylcoumarin (product: release of 1.8 nM product per min); Aeromonas sobria [Nitta 2007]
- Boc-Glu-Lys-Lys-4-methylcoumaryl-7-amide + H2O -> Boc-Glu-Lys-Lys + 7-amino-4-methylcoumarin; Aeromonas sobria [Kobayashi 2006, Imamura 2008, Kobayashi 2009]
- Boc-Glu-Lys-Lys-4-methylcoumaryl-7-amide + H2O -> Boc-Glu-Lys-Lys + 7-amino-4-methylcoumarin (best artificial substrate; product: release of 82 nM product per min); Aeromonas sobria [Nitta 2007]
- Boc-Gly-Arg-Arg-4-methylcoumaryl-7-amide + H2O -> Boc-Gly-Arg-Arg + 7-amino-4-methylcoumarin (product: release of 1.0 nM product per min); Aeromonas sobria [Nitta 2007]
- Boc-Gly-Lys-Arg-4-methylcoumaryl-7-amide + H2O -> Boc-Gly-Lys-Arg + 7-amino-4-methylcoumarin; Aeromonas sobria [Kobayashi 2006]
- Boc-Ile-Glu-Gly-Arg-4-methylcoumaryl-7-amide + H2O -> Boc-Ile-Glu-Gly-Arg + 7-amino-4-methylcoumarin (product: release of 64 nM product per min); Aeromonas sobria [Nitta 2007]
- Boc-Leu-Lys-Arg-4-methylcoumaryl-7-amide + H2O -> Boc-Leu-Lys-Arg + 7-amino-4-methylcoumarin (product: release of 7.0 nM product per min); Aeromonas sobria [Nitta 2007]
- Boc-Leu-Ser-Thr-Arg-4-methylcoumaryl-7-amide + H2O -> Boc-Leu-Ser-Thr-Arg + 7-amino-4-methylcoumarin (product: release of 45 nM product per min); Aeromonas sobria [Nitta 2007]
- Boc-Leu-Thr-Arg-4-methylcoumaryl-7-amide + H2O -> Boc-Leu-Thr-Arg + 7-amino-4-methylcoumarin (product: release of 1.5 nM product per min); Aeromonas sobria [Nitta 2007]
- Boc-Phe-Ser-Arg-4-methylcoumaryl-7-amide + H2O -> Boc-Phe-Ser-Arg + 7-amino-4-methylcoumarin (product: release of 2.2 nM product per min); Aeromonas sobria [Nitta 2007]
- Boc-Val-Leu-Lys-4-methylcoumaryl-7-amide + H2O -> Boc-Val-Leu-Lys + 7-amino-4-methylcoumarin (product: release of 1.3 nM product per min); Aeromonas sobria [Nitta 2007]
- complement component C5 + H2O -> complement component C5a + ?; Aeromonas sobria [Nitta 2008]
- Fibrinogen + H2O -> ?; Aeromonas sobria [Imamura 2008]
- Gly-Pro-4-methylcoumaryl-7-amide + H2O -> Gly-Pro + 7-amino-4-methylcoumarin (product: release of 0.4 nM product per min); Aeromonas sobria [Nitta 2007]
- prekallikrein + H2O -> ?; Aeromonas sobria [Kobayashi 2009]
- prothrombin + H2O -> alpha-thrombin + prothrombin fragments; Aeromonas sobria [Nitta 2007]
- Pyr-Arg-Thr-Lys-Arg-4-methylcoumaryl-7-amide + H2O -> Pyr-Arg-Thr-Lys-Arg + 7-amino-4-methylcoumarin; Aeromonas sobria [Kobayashi 2006]
- Pyr-Arg-Thr-Lys-Arg-4-methylcoumaryl-7-amide + H2O -> Pyr-Arg-Thr-Lys-Arg + 7-amino-4-methylcoumarin (product: release of 45 nM product per min); Aeromonas sobria [Murakami 2012, Nitta 2007]
- Suc(OMe)-Ala-Ala-Pro-Val-4-methylcoumaryl-7-amide + H2O -> Suc(OMe)-Ala-Ala-Pro-Val + 7-amino-4-methylcoumarin (product: release of 1.2 nM product per min); Aeromonas sobria [Nitta 2007]
- Suc-Ala-Ala-Pro-Phe-4-methylcoumaryl-7-amide + H2O -> Suc-Ala-Ala-Pro-Phe + 7-amino-4-methylcoumarin (product: release of 1.8 nM product per min); Aeromonas sobria [Nitta 2007]

Inhibitors (-):
- alpha2-Macroglobulin; Aeromonas sobria [Murakami 2012]

Localisation:
- extracellular; Aeromonas sobria [Kobayashi 2006, Murakami 2012, Nitta 2007, Imamura 2008, Kobayashi 2009, Nitta 2008, Okamoto 2000]

Molecular weight:
- 65000 Da (SDS-PAGE); Aeromonas sobria [Kobayashi 2006, Imamura 2008, Okamoto 2000]
- 66640 Da (calculated from sequence); Aeromonas sobria [Kobayashi 2009]

Crystal structure:
- crystal strucutre at at 1.65 A resolution; Aeromonas sobria [Kobayashi 2009]

Cloning:
- EXPRESSED IN Vibrio parahaemolyticus; Aeromonas sobria [Okamoto 2000]

Enzyme: EC 3.4.21.121: Lys-Lys/Arg-Xaa endopeptidase.
Class: Hydrolases > Acting on peptide bonds (peptidases) > Serine endopeptidases
Synonyms: ASP
Protein:
- asp (Q9L5A4); Aeromonas sobria [Kobayashi 2006, Murakami 2012, Nitta 2007, Imamura 2008, Kobayashi 2009, Nitta 2008, Okamoto 2000]
Names used:
- ASP; Aeromonas sobria [Kobayashi 2006, Murakami 2012, Nitta 2007, Imamura 2008, Kobayashi 2009, Nitta 2008, Okamoto 2000]

References:
[Kobayashi 2006] Kobayashi, H.; Takahashi, E.; Oguma, K.; Fujii, Y.; Yamanaka, H.; Negishi, T.; Arimoto-Kobayashi, S.; Tsuji, T.; Okamoto, K. Cleavage specificity of the serine protease of Aeromonas sobria, a member of the kexin family of subtilases (2006), FEMS Microbiol. Lett., 256, 165-170.
[Murakami 2012] Murakami, Y.; Wada, Y.; Kobayashi, H.; Irie, A.; Hasegawa, M.; Yamanaka, H.; Okamoto, K.; Eto, M.; Imamura, T. Inhibition of Aeromonas sobria serine protease (ASP) by alpha -macroglobulin (2012), Biol. Chem., 393, 1193-1200.
[Nitta 2007] Nitta, H.; Kobayashi, H.; Irie, A.; Baba, H.; Okamoto, K.; Imamura, T. Activation of prothrombin by ASP, a serine protease released from Aeromonas sobria (2007), FEBS Lett., 581, 5935-5939.
[Imamura 2008] Imamura, T.; Nitta, H.; Wada, Y.; Kobayashi, H.; Okamoto, K. Impaired plasma clottability induction through fibrinogen degradation byASP, a serine protease released fromAeromonas sobria (2008), FEMS MIcrobiol. Lett., 284, 1574-6968.
[Kobayashi 2009] Kobayashi, H.; Utsunomiya, H.; Yamanaka, H.; Sei, Y. Katunuma, N.; Okamoto, K.; Tsuge, H. Structural basis for the kexin-like serine protease from Aeromonas sobria as sepsis-causing factor (2009), J. Biol. Chem., 284, 27655-27663.
[Nitta 2008] Nitta, H.; Imamura, T.; Wada, Y.; Irie, A.; Kobayashi, H.; Okamoto, K.; Baba, H. Production of C5a by ASP, a serine protease released from Aeromonas sobria (2008), J. Immunol., 181, 3602-3608.
[Okamoto 2000] Okamoto, K.; Nomura, T.; Hamada, M.; Fukuda, T.; Noguchi, Y.; Fujii, Y. Production of serine protease of Aeromonas sobria is controlled by the protein encoded by the gene lying adjacent to the 3' end of the protease gene (2000), Microbiol. Immunol., 44, 787-798.